Receptor: PCDHGA1
Organism: Homo sapiens
Protein name: Protocadherin gamma-A1

Ligands in cell-cell communication lists:
- PCDHGA1 (Protocadherin gamma-A1): listed by CellChatDB v2, ConnectomeDB2025; PCDH signalling; cell-cell contact; inferred from the human pair; PMID 35253643, 32694982, 25171406
- PCDHA10 (Protocadherin alpha-10): listed by NicheNet v2
- PCDHA2 (Protocadherin alpha-2): listed by NicheNet v2